Relations of Homo sapiens TRAF2 in Comparative Toxicogenomics Database, through Pathway Commons
Gene-to-gene relations here were derived automatically, often by joining two papers through a shared chemical. They need not mean that one gene acts on the other.

TRAF2 changes the state of CASP3 [PMID 32238696]; MAPK8 [PMID 8878481, 9362518, 10318845, 10748139, 11279271, 11389443 and 20 more]; NFKB1 [PMID 10318845, 10356400, 10764746, 11684013, 12818164, 12958312 and 2 more]; RELA [PMID 10318845, 10356400, 10764746, 11684013, 12818164, 12958312 and 2 more]; TP53 [PMID 32238696].
TRAF2 has its expression controlled by FGF2; TNF; TXN [PMID 24140863].
TRAF2 has its state changed by ETFA [PMID 24394546].
TRAF2 is affected by (S)-naringenin [PMID 36235125]; 1'-acetoxychavicol acetate [PMID 15905586]; 1-methyl-4-phenyl-1,2,3,6-tetrahydropyridine; 17beta-estradiol [PMID 18709148, 23373633]; 2-Hydroxy-6-(8,11,14-pentadecatrienyl)benzoic acid [PMID 18349320]; 5-fluorouracil [PMID 10891390]; Arsenic [PMID 19962721]; Arsenic Trioxide [PMID 17530438]; Copper [PMID 20971185]; N(alpha)-methyl-L-tryptophan [PMID 31054353]; N-acetyl-L-cysteine [PMID 24394546]; N-methyl-4-phenylpyridinium; Resveratrol [PMID 17164350]; Selenium [PMID 27920530]; Zinc deficiency [PMID 18593933]; acrylamide [PMID 32763439]; atrazine [PMID 22378314]; benzene [PMID 33064461]; benzo[a]pyrene [PMID 27901495, 30157460]; bisphenol A [PMID 36235125]; cadmium dichloride [PMID 21457566]; ceritinib [PMID 35803438]; cisplatin [PMID 27392435]; copper(II) sulfate [PMID 19549813]; coumarin [PMID 35688186].
TRAF2 is affected by curcumin [PMID 16101141]; diazinon [PMID 27920530]; dicoumarol [PMID 10531305]; emodin [PMID 16045814]; fluoride salt [PMID 19962721]; hydralazine [PMID 17183730]; ivermectin [PMID 32959892]; lipopolysaccharide [PMID 31059760]; magnesium oxide [PMID 27920530]; metformin [PMID 29309887]; o-anisidine [PMID 28089782]; obeticholic acid [PMID 27939613]; paclitaxel [PMID 29309887]; paracetamol [PMID 22230336, 31059760, 33387578]; paraquat [PMID 18836921]; parthenolide [PMID 16921510]; pyrethrins [PMID 35321623]; quercetin [PMID 23727915]; silicon dioxide [PMID 34973136]; simvastatin [PMID 17277159]; sodium arsenite [PMID 28589171]; tert-butyl hydroperoxide [PMID 24394546]; thapsigargin [PMID 22378314]; valproic acid [PMID 17183730]; vorinostat [PMID 16377638].
TRAF2 is affected by zerumbone [PMID 16007145]; zoledronic acid [PMID 19036117].
TRAF2 is in a complex with ERN1.